CelR regulon
Enterobacter sp. 638, RegPrecise 3

Biological process: Cellobiose utilization
Effector: Cellobiose-6-phosphate
Regulator family: GntR/Others
Regulator locus tag: Ent638_3280
Regulog: CelR - Enterobacteriales
Regulator type: Transcription factor
Regulation mode: repressor
Size: 3 genes in 1 operons
Method: comparative genomics reconstruction; positions are relative to the first gene's start codon

Regulated operons:
Operon celC-celH-celR
  Sites: GTAAGTGGTATGCCAAAGTG at -166 (score 5.3); ATTTTTGGTATGCCAATAGT at -72 (score 6.1)
  celC (Ent638_3282): PTS system, cellobiose-specific IIC component (EC 2.7.1.69)
  celH (Ent638_3281): Beta-glucosidase (EC 3.2.1.21)
  celR (Ent638_3280): Predicted cellobiose utilization transcriptional repressor, GntR family
